MTERF4: pathway-derived functional interactions
Reactome functional interaction network. Organism: Homo sapiens.

- MTERF4 is acted on by [expression control] FOXA1, FOXA2, GABPA.
- MTERF4 is functionally linked, without direction, to [same complex] NSUN4.